Reaction: L-alanine (MNXM1105732) + ATP (MNXM3) + L-tyrosine (MNXM76) = Ala-Tyr (MNXM1368455) + ADP (MNXM40333) + phosphate (MNXM9)
Not balanced or not checked.

The same reaction in each source database:
- ModelSEED: ATP + L-Alanine + L-Tyrosine = ADP + Phosphate + H+ + Ala-Tyr

Names: L-amino acid (Ala-Tyr); LAAL30

Source identifiers: ModelSEED rxn09920
MetaNetX MNXR195485
